Class: catalytic receptor

Ligands:
Approved drug: NO (activator, activation, selective; human)
Approved drug: riociguat (activator, activation, selective; human; PMID 11242081, 19089334)
Approved drug: vericiguat (activator, activation, selective; human; PMID 28557445)
BAY 41-8543 (activator, activation; pIC50 8.0; rat; PMID 21924901)
BAY412272 (activator, activation, selective; human; PMID 11242081)
YC-1 (activator, activation, selective; human; PMID 9003762, 9742221, 7527671)
ataciguat (activator, activation, selective; human; PMID 16332991)
cinaciguat (activator, activation, selective; human; PMID 12086987)
olinciguat (activator, activation, selective; human; PMID 29859918)
praliciguat (activator, activation, selective; pEC50 6.6; human; PMID 29643251)
runcaciguat (activator, activation, selective; human; PMID 33872507)
NS 2028 (inhibitor, inhibition, selective; pIC50 8.1; bovine; PMID 9489619)
ODQ (inhibitor, inhibition, selective; pIC50 7.5; human; PMID 7544433)

Rank order of potency: NO (None)

Target: Guanylyl cyclase, α1β1
Family: Nitric oxide (NO)-sensitive (soluble) guanylyl cyclase
Subunits: Guanylyl cyclase α1 subunit|Guanylyl cyclase β1 subunit